MNXR199846: L-prolyl-[peptidyl-carrier protein] dehydrogenase

Reaction: L-prolyl-[CloN5 prolyl-carrier protein] (MNXM1562946) + 2 an oxidized electron-transfer flavoprotein (MNXM53428) = 1H-pyrrole-2-carbonyl-[CloN5 prolyl-carrier protein] (MNXM1563085) + 2 a reduced electron-transfer flavoprotein (MNXM2229)
Not balanced or not checked.
Compounds:
- L-prolyl-[CloN5 prolyl-carrier protein] (MNXM1562946; metacycM:L-Prolyl-CloN5), C19H33N4O9PS*2, charge 0, SMILES [*]N[C@@H](COP(=O)([O-])OCC(C)(C)[C@@H](O)C(=O)NCCC(=O)NCCSC(=O)[C@@H]1CCC[NH2+]1)C([*])=O
- an oxidized electron-transfer flavoprotein (MNXM53428; metacycM:ETF-Oxidized), C13H10N4O2*, charge -1, SMILES [*]CN1C2=CC(C)=C(C)C=C2N=C2C(=O)[N-]C(=O)N=C21
- 1H-pyrrole-2-carbonyl-[CloN5 prolyl-carrier protein] (MNXM1563085; metacycM:Pyrrole-2-carbonyl-CloN5), C19H28N4O9PS*2, charge -1, SMILES [*]N[C@@H](COP(=O)([O-])OCC(C)(C)[C@@H](O)C(=O)NCCC(=O)NCCSC(=O)C1=CC=CN1)C([*])=O
- a reduced electron-transfer flavoprotein (MNXM2229; metacycM:ETF-Reduced), C13H13N4O2*, charge 0, SMILES [*]CN1C2=C(C=C(C)C(C)=C2)NC2=C1NC(=O)NC2=O
EC numbers: 1.3.8.14 (L-prolyl-[peptidyl-carrier protein] dehydrogenase)

The same reaction in each source database:
- MetaCyc RXN-23158: L-prolyl-[CloN5 prolyl-carrier protein] + 2 an oxidized electron-transfer flavoprotein + H+ => 1H-pyrrole-2-carbonyl-[CloN5 prolyl-carrier protein] + 2 a reduced electron-transfer flavoprotein
